Organisms with evidence: Fusarium fujikuroi
Source: MetaCyc
The source copy stores no step order; order and directions below are inferred from shared metabolites.

Reaction steps:
1. 9 malonyl-CoA + a soluble [acyl-carrier protein] + 9 H+ => a nonadecane-2,4,6,8,10,12,14,16,18-nononyl-[acp] + 9 coenzyme A + 9 CO2 (EC 2.3.1.-)
   enzyme: pre-bikaverin synthase [Gibberella fujikuroi], encoded by bik1 (Q9P855)
   follows step 2
2. a nonadecane-2,4,6,8,10,12,14,16,18-nononyl-[acp] => pre-bikaverin + a soluble [acyl-carrier protein] + 3 H2O (EC 2.3.1.-)
   enzyme: pre-bikaverin synthase [Gibberella fujikuroi], encoded by bik1 (Q9P855)
3. pre-bikaverin + NADPH + H+ + oxygen => 7-hydroxy-pre-bikaverin + NADP+ + H2O (EC 1.14.13.-)
   enzyme: pre-bikaverin 7-hydroxylase [Gibberella fujikuroi], encoded by bik2 (A2VA21)
4. 7-hydroxy-pre-bikaverin + NAD(P)+ => 7,10-diketo-pre-bikaverin + NAD(P)H + 3 H+ (EC 1.1.1.-; spontaneous)
5. 7,10-diketo-pre-bikaverin + NADPH + H+ + oxygen => 6-hydroxy-norbikaverin + NADP+ + H2O (EC 1.14.13.-)
   enzyme: 7,10-diketo-pre-bikaverin 6-hydroxylase [Gibberella fujikuroi], encoded by bik2 (A2VA21)
6. S-adenosyl-L-methionine + 6-hydroxy-norbikaverin => norbikaverin + S-adenosyl-L-homocysteine (EC 2.1.1.-)
   enzyme: 6-hydroxy-norbikaverin 3-O-methyltransferase [Gibberella fujikuroi], encoded by bik3 (A2VA20)
7. S-adenosyl-L-methionine + norbikaverin => bikaverin + S-adenosyl-L-homocysteine (EC 2.1.1.-)
   enzyme: norbikaverin 8-O-methyltransferase [Gibberella fujikuroi], encoded by bik3 (A2VA20)

Genes (3): bik1, bik2, bik3

This is the pathway bikaverin biosynthesis

Identifier: PWY-7692
Pathway class: Polyketide Biosynthesis
Expected taxonomic range: Fungi
